Complex: SARS-CoV replication and transcription complex
Organism: Severe acute respiratory syndrome-related coronavirus
Complex Portal accession: CPX-6462
Also called: mini RTC; RTC; replication-transcription complex; E-RTC; elongation RTC
Assembly: Heterohexamer

Replication and transcription complex (RTC) of the SARS-CoV coronavirus which consists of the polymerase complex (CPX-5717) and 2 helicase molecules (nsp13). Although coronavirus nsp13s have been proposed to unwind RNA in the 5' to 3' direction, the 5' extension of template RNA is fed into the active site of SARS-CoV-2 nsp13 in the 3' to 5' direction. RNA polymerase has been known to possess a 'backtrack' feature, in which the productive elongation and translocation complexes are in the same conformation to facilitate reversible backward motion during RNA synthesis. The SARS-CoV-2 RTC structure suggests it has the same function here. The nsp12 nucleotidyltransferase (NiRAN) domain possesses guanylyltransferase activity, catalyzing the formation of the cap core structure (GpppA) on the nascent mRNA. ADP-Mg2+ binds in the catalytic site of this domain.

Properties: One of the nsp13 molecules stabilizes the overall architecture of the complex by interacting with both nsp7-nsp8-nsp12-RNA and the second nsp13 protein. This anchors the 5'-extension of RNA template, and enables continue transcription using the 5' leader as a template, possibly by a second RTC complex. Orientation shifts of nsp13 results in its variable interactions with other components of this complex. While the second nsp13 molecule strongly binds to nsp12, the first makes only a weak hydrophobic contact. The nsp9 monomer (P0C6X7-PRO_0000037316, but not the dimer CPX-5719) inhibits nsp12 guanylyltransferase activity.

Gene Ontology: RNA-directed 5'-3' RNA polymerase activity (GO:0003968); double-stranded RNA binding (GO:0003725); viral RNA genome replication (GO:0039694); viral RNA-directed RNA polymerase complex (GO:0031381); guanylyltransferase activity (GO:0070568); RNA helicase activity (GO:0003724)

Components:
rep processed chain (Replicase polyprotein 1ab, UniProt P0C6X7-PRO_0000037314), 1 copy
rep processed chain (Replicase polyprotein 1ab, UniProt P0C6X7-PRO_0000037315), 2 copies
rep processed chain (Replicase polyprotein 1ab, UniProt P0C6X7-PRO_0000037318), 1 copy
rep processed chain (Replicase polyprotein 1ab, UniProt P0C6X7-PRO_0000037319), 2 copies

Disease: Severe acute respiratory syndrome (SARS) [EFO:0000694]: A viral respiratory infection caused by the SARS coronavirus. It is transmitted through close person-to-person contact. It is manifested with high fever, headache, dry cough and myalgias. It may progress to pneumonia and cause death.
Evidence: biological system reconstruction evidence based on orthology evidence used in manual assertion (ECO:0005544)
References: PMID 32277040, PMID 16228002, PMID 19875418, PMID 31138817, PMID 31987001, PMID 18255185, PMID 32015508, PMID 33232691, PMID 32783916, PMID 33208736